2-methylthio-N-6-(cis-hydroxy)isopentenyl adenosine-tRNA biosynthesis in Salmonella typhimurium (strain LT2 / SGSC1412 / ATCC 700720)

Class: tRNA modification

Member: tRNA 2-(methylsulfanyl)-N(6)-isopentenyladenosine(37) hydroxylase, gene miaE (STM4471), UniProt Q08015, EC 1.14.99.69
  2-methylsulfanyl-N(6)-dimethylallyladenosine(37) in tRNA + AH2 + O2 => N(6)-[(2E)-4-hydroxy-3-methylbut-2-en-1-yl]-2-(methylsulfanyl)adenosine(37) in tRNA + A + H2O [RHEA:65812] PMID:17679698, PMID:23906247, PMID:8253666
  Cofactors: Fe cation
  Function: Involved in specific tRNA modification. Catalyzes the oxygen-dependent hydroxylation of 2-methylthio-N-6-isopentenyl adenosine (ms2i6A) to produce 2-methylthio-N-6-(cis-hydroxy)isopentenyl adenosine (ms2io6A) at position 37 in tRNAs (PubMed:17679698, PubMed:23906247, PubMed:8253666). Can also use N6-(dimethylallyl)adenosine (i6A) as substrate, with lower efficiency (PubMed:23906247, PubMed:25453905). The presence of the hydroxyl group on the tRNA may regulate the ability of S.typhimurium to grow on the citric acid cycle (CAC) intermediates succinate, fumarate and malate (PubMed:9620964).
  Evidence for the pathway: experimental (PMID:17679698, PMID:8253666)
